hypoxia-inducible factor 2 alpha
KEGG ortholog K09095
Symbol: HIF2A, EPAS1

Pathways:
  HIF-1 signaling pathway (map04066)
  Pathways in cancer (map05200)
  Renal cell carcinoma (map05211)

Diseases:
  Congenital polycythemia (H00236)
  Malignant paraganglioma (H01510)

Functional classification:
  KEGG Orthology (KO) > Brite Hierarchies > Protein families: genetic information processing > Transcription factors
  KEGG Orthology (KO) > Brite Hierarchies > Protein families: genetic information processing > Membrane trafficking
  Transcription factors > Eukaryotic type > Basic helix-loop-helix (bHLH) > Factors with PAS domain
  Membrane trafficking > Autophagy > Pexophagy > Other pexophagy associated proteins

Genes in model organisms:
  Homo sapiens (human): EPAS1
  Mus musculus (house mouse): Epas1
  Rattus norvegicus (rat): Epas1
  Danio rerio (zebrafish): epas1b, epas1a

References:
  Tian H et al. Endothelial PAS domain protein 1 (EPAS1), a transcription factor selectively expressed in endothelial cells. Genes Dev 11:72-82 (1997) PMID:9000051
  Walter KM et al. Hif-2alpha promotes degradation of mammalian peroxisomes by selective autophagy. Cell Metab 20:882-97 (2014) doi:10.1016/j.cmet.2014.09.017
